Transport, Inner Membrane in Escherichia coli str. K-12 substr. W3110 (part 2 of 2)
Subsystem of iEC1372_W3110, a genome-scale metabolic model of Escherichia coli str. K-12 substr. W3110. It holds 335 reactions and 247 genes.
The model file names no subsystems; reactions are grouped by the subsystem or pathway that their identifiers have in BiGG, VMH, KEGG or MetaCyc, so a group may be only a fragment of its pathway.

175. L-methionine S-oxide transport via ABC system (periplasm)
   ATP [cytosol] + H2O [cytosol] + L-Methionine Sulfoxide [periplasm] -> ADP [cytosol] + H+ [cytosol] + L-Methionine Sulfoxide [cytosol] + Phosphate [cytosol]

176. Maltose transport via ABC system (periplasm), EC 3.6.3.19
   ATP [cytosol] + H2O [cytosol] + Maltose [periplasm] -> ADP [cytosol] + H+ [cytosol] + Maltose [cytosol] + Phosphate [cytosol]
   Genes: malE and malF and malG and Y7U_RS20975

177. L-Lyxose transport via proton symport (periplasm)
   H+ [periplasm] + L-Lyxose [periplasm] -> H+ [cytosol] + L-Lyxose [cytosol]
   Genes: Y7U_RS17505

178. L-methionine R-oxide transport via ABC system (periplasm)
   ATP [cytosol] + H2O [cytosol] + L-methionine-R-sulfoxide [periplasm] -> ADP [cytosol] + H+ [cytosol] + L-methionine-R-sulfoxide [cytosol] + Phosphate [cytosol]

179. D-mannose transport via PEP:Pyr PTS (periplasm)
   D-Mannose [periplasm] + Phosphoenolpyruvate [cytosol] -> D-Mannose 6-phosphate [cytosol] + Pyruvate [cytosol]
   Genes: Y7U_RS09525 and Y7U_RS09530 and Y7U_RS09535 and Y7U_RS12640 and Y7U_RS12645

180. D-Malate transport via proton symport (2 H) (periplasm)
   2 H+ [periplasm] + D-Malate [periplasm] -> 2 H+ [cytosol] + D-Malate [cytosol]
   Genes: Y7U_RS19525

181. Mannose-6-phosphate transport via phosphate antiport (periplasm)
   D-Mannose 6-phosphate [periplasm] + 2 Phosphate [cytosol] -> D-Mannose 6-phosphate [cytosol] + 2 Phosphate [periplasm]
   Genes: uhpT

182. Maltose transport via PEP:Pyr PTS (periplasm)
   Maltose [periplasm] + Phosphoenolpyruvate [cytosol] -> Maltose 6'-phosphate [cytosol] + Pyruvate [cytosol]
   Genes: Y7U_RS12650 and Y7U_RS08495 and Y7U_RS12640 and Y7U_RS12645

183. Manganese (Mn+2) transport in via proton symport (periplasm)
   H+ [periplasm] + Manganese [periplasm] -> H+ [cytosol] + Manganese [cytosol]
   Genes: Y7U_RS12515

184. L-methionine transport via ABC system (periplasm)
   ATP [cytosol] + H2O [cytosol] + L-Methionine [periplasm] -> ADP [cytosol] + H+ [cytosol] + L-Methionine [cytosol] + Phosphate [cytosol]
   Genes: Y7U_RS01005 and metN and metQ

185. D-methionine transport via ABC system (periplasm)
   ATP [cytosol] + H2O [cytosol] + D-Methionine [periplasm] -> ADP [cytosol] + H+ [cytosol] + D-Methionine [cytosol] + Phosphate [cytosol]
   Genes: Y7U_RS01005 and metN and metQ

186. S-methylmethionine permease (periplasm)
   H+ [periplasm] + S-Methyl-L-methionine [periplasm] -> H+ [cytosol] + S-Methyl-L-methionine [cytosol]
   Genes: Y7U_RS01340

187. Nicotinic acid uptake (periplasm)
   Nicotinate [periplasm] -> Nicotinate [cytosol]

188. Mannitol transport via PEP:Pyr PTS (periplasm)
   D-Mannitol [periplasm] + Phosphoenolpyruvate [cytosol] -> D-Mannitol 1-phosphate [cytosol] + Pyruvate [cytosol]
   Genes: Y7U_RS19125 and Y7U_RS12640 and Y7U_RS12645

189. Methanesulfonate transport via ABC system (periplasm)
   ATP [cytosol] + H2O [cytosol] + Methanesulfonate [periplasm] -> ADP [cytosol] + H+ [cytosol] + Methanesulfonate [cytosol] + Phosphate [cytosol]
   Genes: Y7U_RS04860 and ssuB and ssuC

190. NMN transport via NMN glycohydrolase (periplasm), EC 3.2.2.14
   H2O [cytosol] + NMN [periplasm] -> H+ [cytosol] + Nicotinamide [cytosol] + Alpha-D-Ribose 5-phosphate [cytosol]

191. NMN permease (periplasm)
   NMN [periplasm] -> NMN [cytosol]
   Genes: Y7U_RS03905

192. H2O transport via diffusion (periplasm)
   H2O [periplasm] <-> H2O [cytosol]
   Genes: Y7U_RS04545 (can also be spontaneous)

193. Phenylacetaldehyde reversible transport via proton symport (periplasm)
   H+ [periplasm] + Phenylacetaldehyde [periplasm] <-> H+ [cytosol] + Phenylacetaldehyde [cytosol]

194. 3-hydroxycinnamic acid transport via proton symport, reversible (periplasm)
   3-hydroxycinnamic acid [periplasm] + H+ [periplasm] <-> 3-hydroxycinnamic acid [cytosol] + H+ [cytosol]
   Genes: Y7U_RS01820

195. Orotate transport via proton symport (2 H) (periplasm)
   2 H+ [periplasm] + Orotate [periplasm] -> 2 H+ [cytosol] + Orotate [cytosol]
   Genes: Y7U_RS19525

196. Phosphatidate transport via ABC system (n-C12:0, periplasm)
   ATP [cytosol] + H2O [cytosol] + 1,2-didodecanoyl-sn-glycerol 3-phosphate [cytosol] -> ADP [cytosol] + H+ [cytosol] + 1,2-didodecanoyl-sn-glycerol 3-phosphate [periplasm] + Phosphate [cytosol]
   Genes: Y7U_RS04745

197. Phosphatidate transport via ABC system (n-C14:0, periplasm)
   ATP [cytosol] + H2O [cytosol] + 1,2-ditetradecanoyl-sn-glycerol 3-phosphate [cytosol] -> ADP [cytosol] + H+ [cytosol] + 1,2-ditetradecanoyl-sn-glycerol 3-phosphate [periplasm] + Phosphate [cytosol]
   Genes: Y7U_RS04745

198. Phosphatidate transport via ABC system (n-C14:1, periplasm)
   ATP [cytosol] + H2O [cytosol] + 1,2-ditetradec-7-enoyl-sn-glycerol 3-phosphate [cytosol] -> ADP [cytosol] + H+ [cytosol] + 1,2-ditetradec-7-enoyl-sn-glycerol 3-phosphate [periplasm] + Phosphate [cytosol]
   Genes: Y7U_RS04745

199. Phosphatidylglycerophosphate transport via ABC system (n-C18:0, periplasm)
   ATP [cytosol] + H2O [cytosol] + Phosphatidylglycerophosphate (dioctadecanoyl, n-C18:0) [cytosol] -> ADP [cytosol] + H+ [cytosol] + Phosphatidylglycerophosphate (dioctadecanoyl, n-C18:0) [periplasm] + Phosphate [cytosol]
   Genes: Y7U_RS04745

200. Phosphatidylglycerophosphate transport via ABC system (n-C18:1, periplasm)
   ATP [cytosol] + H2O [cytosol] + Phosphatidylglycerophosphate (dioctadec-11-enoyl, n-C18:1) [cytosol] -> ADP [cytosol] + H+ [cytosol] + Phosphatidylglycerophosphate (dioctadec-11-enoyl, n-C18:1) [periplasm] + Phosphate [cytosol]
   Genes: Y7U_RS04745

201. Propanal transport via channel (periplasm)
   Propanal [cytosol] <-> Propanal [periplasm]

202. L-Prolinylglycine (Pro-Gly) transport via ABC system (periplasm)
   ATP [cytosol] + H2O [cytosol] + L-Prolinylglycine [periplasm] -> ADP [cytosol] + H+ [cytosol] + Phosphate [cytosol] + L-Prolinylglycine [cytosol]
   Genes: Y7U_RS19430 and Y7U_RS19440 and Y7U_RS19445 and dppD and dppF

203. L-proline reversible transport via proton symport (periplasm)
   H+ [periplasm] + L-Proline [periplasm] <-> H+ [cytosol] + L-Proline [cytosol]
   Genes: Y7U_RS21375

204. Psicoselysine transport via proton symport (periplasm)
   H+ [periplasm] + Psicoselysine [periplasm] -> H+ [cytosol] + Psicoselysine [cytosol]
   Genes: frlA

205. L-proline transport via ABC system (periplasm)
   ATP [cytosol] + H2O [cytosol] + L-Proline [periplasm] -> ADP [cytosol] + H+ [cytosol] + Phosphate [cytosol] + L-Proline [cytosol]
   Genes: Y7U_RS13920 and Y7U_RS13925 and proX

206. L-phenylalanine reversible transport via proton symport (periplasm)
   H+ [periplasm] + L-Phenylalanine [periplasm] <-> H+ [cytosol] + L-Phenylalanine [cytosol]
   Genes: Y7U_RS07735 or Y7U_RS00570 or Y7U_RS02985

207. Protoheme transport via ABC system (periplasm), EC 3.6.3.41
   ATP [cytosol] + H2O [cytosol] + Protoheme [cytosol] -> ADP [cytosol] + H+ [cytosol] + Protoheme [periplasm] + Phosphate [cytosol]
   Genes: Y7U_RS11500 and Y7U_RS11495 and Y7U_RS11490 and Y7U_RS11485 and Y7U_RS11480

208. Pantothenate sodium symporter (periplasm)
   Sodium [periplasm] + (R)-Pantothenate [periplasm] -> Sodium [cytosol] + (R)-Pantothenate [cytosol]
   Genes: panF

209. Pyridoxamine import
   Pyridoxamine [periplasm] -> Pyridoxamine [cytosol]

210. Na+/Proline-L symporter (periplasm)
   Sodium [periplasm] + L-Proline [periplasm] -> Sodium [cytosol] + L-Proline [cytosol]
   Genes: Y7U_RS05290

211. Na+/Propionate symporter (periplasm)
   Sodium [periplasm] + Propionate (n-C3:0) [periplasm] -> Sodium [cytosol] + Propionate (n-C3:0) [cytosol]
   Genes: Y7U_RS05290

212. Pyridoxine import
   Pyridoxine [periplasm] -> Pyridoxine [cytosol]

213. 3-phenylpropionate transport via proton symport, reversible (periplasm)
   H+ [periplasm] + Phenylpropanoate [periplasm] <-> H+ [cytosol] + Phenylpropanoate [cytosol]
   Genes: Y7U_RS13220

214. Pyridoxal import
   Pyridoxal [periplasm] -> Pyridoxal [cytosol]

215. L-rhamnose transport via proton symport (periplasm)
   H+ [periplasm] + L-Rhamnose [periplasm] -> H+ [cytosol] + L-Rhamnose [cytosol]
   Genes: Y7U_RS17505

216. D-sorbitol transport via PEP:Pyr PTS (periplasm)
   Phosphoenolpyruvate [cytosol] + D-Sorbitol [periplasm] -> Pyruvate [cytosol] + D-Sorbitol 6-phosphate [cytosol]
   Genes: Y7U_RS12640 and Y7U_RS12645 and srlA and Y7U_RS14055 and srlE

217. Quinate transport (periplasm)
   Quinate [periplasm] <-> Quinate [cytosol]

218. Sucrose transport via PEP:Pyr  (periplasm)
   Phosphoenolpyruvate [cytosol] + Sucrose [periplasm] -> Pyruvate [cytosol] + Sucrose 6-phosphate [cytosol]
   Genes: Y7U_RS12650 and murP and Y7U_RS12640 and Y7U_RS12645

219. Thymine transport out via proton antiport (periplasm)
   H+ [periplasm] + Thymine [cytosol] -> H+ [cytosol] + Thymine [periplasm]

220. Sulfoacetate transport via ABC system (periplasm)
   ATP [cytosol] + H2O [cytosol] + Sulfoacetate [periplasm] -> ADP [cytosol] + H+ [cytosol] + Phosphate [cytosol] + Sulfoacetate [cytosol]
   Genes: Y7U_RS04860 and ssuB and ssuC

221. L-serine via sodium symport (periplasm)
   Sodium [periplasm] + L-Serine [periplasm] -> Sodium [cytosol] + L-Serine [cytosol]
   Genes: Y7U_RS16030

222. L-serine reversible transport via proton symport (periplasm)
   H+ [periplasm] + L-Serine [periplasm] <-> H+ [cytosol] + L-Serine [cytosol]
   Genes: Y7U_RS14530 or Y7U_RS16160

223. Thymidine transport in via proton symport (periplasm)
   H+ [periplasm] + Thymidine [periplasm] -> H+ [cytosol] + Thymidine [cytosol]
   Genes: Y7U_RS12520 or Y7U_RS15380

224. Thymidine transport in via proton symport (periplasm)
   H+ [periplasm] + Thymidine [periplasm] <-> H+ [cytosol] + Thymidine [cytosol]
   Genes: Y7U_RS12590

225. Taurine transport via ABC system (periplasm), EC 3.6.3.36
   ATP [cytosol] + H2O [cytosol] + Taurine [periplasm] -> ADP [cytosol] + H+ [cytosol] + Phosphate [cytosol] + Taurine [cytosol]
   Genes: tauA and tauB and Y7U_RS01890

226. D-tartrate transport via proton symport (3 H) (periplasm)
   3 H+ [periplasm] + D-tartrate [periplasm] -> 3 H+ [cytosol] + D-tartrate [cytosol]
   Genes: Y7U_RS21445

227. Thiol:disulfide reductase (DsbC)
   Protein disulfide isomerase II (oxidized) [periplasm] + Fused thiol:disulfide interchange protein (reduced) [cytosol] -> Protein disulfide isomerase II (reduced) [periplasm] + Fused thiol:disulfide interchange protein (oxidized) [cytosol]
   Genes: Y7U_RS15030 and dipZ

228. D-ribose transport via ABC system (periplasm), EC 3.6.3.17
   ATP [cytosol] + H2O [cytosol] + D-Ribose [periplasm] -> ADP [cytosol] + H+ [cytosol] + Phosphate [cytosol] + D-Ribose [cytosol]
   Genes: (Y7U_RS22005 and Y7U_RS21990 and Y7U_RS21995 and Y7U_RS22000) or (Y7U_RS18305 and Y7U_RS18295 and rbsC and Y7U_RS18310) or (Y7U_RS21260 and Y7U_RS21265 and Y7U_RS21255)

229. Thiol:disulfide reductase (DsbG)
   Fused thiol:disulfide interchange protein (reduced) [cytosol] + Periplasmic disulfide isomerase/thiol-disulphide oxidase (oxidized) [periplasm] -> Fused thiol:disulfide interchange protein (oxidized) [cytosol] + Periplasmic disulfide isomerase/thiol-disulphide oxidase (reduced) [periplasm]
   Genes: dipZ and dsbG

230. Shikimate transport in via proton symport (periplasm)
   H+ [periplasm] + Shikimate [periplasm] -> H+ [cytosol] + Shikimate [cytosol]
   Genes: Y7U_RS10360

231. Thiamine transport via ABC system (periplasm)
   ATP [cytosol] + H2O [cytosol] + Thiamin [periplasm] -> ADP [cytosol] + H+ [cytosol] + Phosphate [cytosol] + Thiamin [cytosol]
   Genes: tbpA and thiP and thiQ

232. Xanthine reversible transport (periplasm)
   Xanthine [periplasm] <-> Xanthine [cytosol]

233. Uracil transport in via proton symport (periplasm)
   H+ [periplasm] + Uracil [periplasm] -> H+ [cytosol] + Uracil [cytosol]
   Genes: Y7U_RS13020

234. Uracil transport in via proton symport (periplasm)
   H+ [periplasm] + Uracil [periplasm] <-> H+ [cytosol] + Uracil [cytosol]
   Genes: Y7U_RS05240

235. Uridine transport in via proton symport (periplasm)
   H+ [periplasm] + Uridine [periplasm] -> H+ [cytosol] + Uridine [cytosol]
   Genes: Y7U_RS12520 or Y7U_RS15380

236. Uridine transport in via proton symport (periplasm)
   H+ [periplasm] + Uridine [periplasm] <-> H+ [cytosol] + Uridine [cytosol]
   Genes: Y7U_RS12590

237. Xanthosine transport via proton symport (periplasm)
   H+ [periplasm] + Xanthosine [periplasm] <-> H+ [cytosol] + Xanthosine [cytosol]
   Genes: Y7U_RS12590

238. L-tryptophan reversible transport via proton symport (periplasm)
   H+ [periplasm] + L-Tryptophan [periplasm] <-> H+ [cytosol] + L-Tryptophan [cytosol]
   Genes: Y7U_RS16375 or TnaB or Y7U_RS07735 or Y7U_RS00570

239. L-valine transport via ABC system (periplasm)
   ATP [cytosol] + H2O [cytosol] + L-Valine [periplasm] -> ADP [cytosol] + H+ [cytosol] + Phosphate [cytosol] + L-Valine [cytosol]
   Genes: livF and livG and Y7U_RS19920 and Y7U_RS19900 and livM

240. L-valine reversible transport via proton symport (periplasm)
   H+ [periplasm] + L-Valine [periplasm] <-> H+ [cytosol] + L-Valine [cytosol]
   Genes: Y7U_RS02065 or (Y7U_RS13945 and Y7U_RS13940)

241. Urea transport via facilitate diffusion (periplasm)
   Urea [periplasm] <-> Urea [cytosol]
   Genes: Y7U_RS17405

242. Xanthine transport in via proton symport (periplasm)
   H+ [periplasm] + Xanthine [periplasm] -> H+ [cytosol] + Xanthine [cytosol]
   Genes: Y7U_RS18845 or Y7U_RS14970

243. Trehalose transport via PEP:Pyr PTS (periplasm), EC 2.7.1.69
   Phosphoenolpyruvate [cytosol] + Trehalose [periplasm] -> Pyruvate [cytosol] + Alpha,alpha'-Trehalose 6-phosphate [cytosol]
   Genes: Y7U_RS12650 and Y7U_RS12640 and Y7U_RS12645 and Y7U_RS22050

244. L-tyrosine reversible transport via proton symport (periplasm)
   H+ [periplasm] + L-Tyrosine [periplasm] <-> H+ [cytosol] + L-Tyrosine [cytosol]
   Genes: Y7U_RS07735 or Y7U_RS10000 or Y7U_RS00570 or Y7U_RS02985

245. D-xylose transport via ABC system (periplasm)
   ATP [cytosol] + H2O [cytosol] + D-Xylose [periplasm] -> ADP [cytosol] + H+ [cytosol] + Phosphate [cytosol] + D-Xylose [cytosol]
   Genes: xylF and Y7U_RS19300 and Y7U_RS19295

246. D-xylose transport in via proton symport (periplasm)
   H+ [periplasm] + D-Xylose [periplasm] -> H+ [cytosol] + D-Xylose [cytosol]
   Genes: xylE

247. L-xylulose transport in via proton symport (periplasm)
   H+ [periplasm] + L-Xylulose [periplasm] -> H+ [cytosol] + L-Xylulose [cytosol]
   Genes: Y7U_RS19245 and Y7U_RS19240 and Y7U_RS19235

248. Putrescine transport via ABC system (periplasm), EC 3.6.3.31
   ATP [cytosol] + H2O [cytosol] + Putrescine [periplasm] -> ADP [cytosol] + H+ [cytosol] + Phosphate [cytosol] + Putrescine [cytosol]
   Genes: (Y7U_RS04440 and potG and Y7U_RS04450 and Y7U_RS04455) or (potA and potB and potC and potD) or (Y7U_RS07575 and Y7U_RS07580 and Y7U_RS07585 and Y7U_RS07590)

249. Putrescine/ornithine antiporter (periplasm)
   Ornithine [cytosol] + Putrescine [periplasm] <-> Ornithine [periplasm] + Putrescine [cytosol]
   Genes: potE

250. Arginine/ornithine antiporter (periplasm)
   L-Arginine [periplasm] + Ornithine [cytosol] <-> L-Arginine [cytosol] + Ornithine [periplasm]
   Genes: Y7U_RS08415

251. Arginine/agmatine antiport (periplasm)
   Agmatine [cytosol] + L-Arginine [periplasm] <-> Agmatine [periplasm] + L-Arginine [cytosol]
   Genes: Y7U_RS21400

252. L-arginine transport out via proton antiport (cytoplasm to periplasm)
   L-Arginine [cytosol] + H+ [periplasm] -> L-Arginine [periplasm] + H+ [cytosol]
   Genes: Y7U_RS15175

253. L-arginine transport via ABC system (periplasm), EC 3.6.3.21
   L-Arginine [periplasm] + ATP [cytosol] + H2O [cytosol] -> ADP [cytosol] + L-Arginine [cytosol] + H+ [cytosol] + Phosphate [cytosol]
   Genes: (Y7U_RS12100 and Y7U_RS12085 and Y7U_RS12080 and Y7U_RS12090) or (Y7U_RS04485 and Y7U_RS04470 and artM and Y7U_RS04490 and Y7U_RS04480)

254. Ornithine transport via ABC system (periplasm), EC 3.6.3.21
   ATP [cytosol] + H2O [cytosol] + Ornithine [periplasm] -> ADP [cytosol] + H+ [cytosol] + Ornithine [cytosol] + Phosphate [cytosol]
   Genes: Y7U_RS12100 and Y7U_RS12085 and Y7U_RS12080 and Y7U_RS12090

255. Putrescine transport in via proton symport
   H+ [periplasm] + Putrescine [periplasm] -> H+ [cytosol] + Putrescine [cytosol]
   Genes: Y7U_RS06805 or potE

256. D-arabinose transport via ABC system (periplasm)
   D Arabinose [periplasm] + ATP [cytosol] + H2O [cytosol] -> ADP [cytosol] + D Arabinose [cytosol] + H+ [cytosol] + Phosphate [cytosol]
   Genes: Y7U_RS09965 and araG and araH

257. D-arabinose transport via proton symport (periplasm)
   D Arabinose [periplasm] + H+ [periplasm] <-> D Arabinose [cytosol] + H+ [cytosol]
   Genes: Y7U_RS14765

258. D-arabinose transport via proton symport (periplasm)
   D Arabinose [periplasm] + H+ [periplasm] -> D Arabinose [cytosol] + H+ [cytosol]
   Genes: Y7U_RS08025

259. Phosphatidate transport via ABC system (n-C16:1, periplasm)
   ATP [cytosol] + H2O [cytosol] + 1,2-dihexadec-9-enoyl-sn-glycerol 3-phosphate [cytosol] -> ADP [cytosol] + H+ [cytosol] + 1,2-dihexadec-9-enoyl-sn-glycerol 3-phosphate [periplasm] + Phosphate [cytosol]
   Genes: Y7U_RS04745

260. Phosphatidate transport via ABC system (n-C16:0, periplasm)
   ATP [cytosol] + H2O [cytosol] + 1,2-dihexadecanoyl-sn-glycerol 3-phosphate [cytosol] -> ADP [cytosol] + H+ [cytosol] + 1,2-dihexadecanoyl-sn-glycerol 3-phosphate [periplasm] + Phosphate [cytosol]
   Genes: Y7U_RS04745

261. Phosphatidate transport via ABC system (n-C18:0, periplasm)
   ATP [cytosol] + H2O [cytosol] + 1,2-dioctadecanoyl-sn-glycerol 3-phosphate [cytosol] -> ADP [cytosol] + H+ [cytosol] + 1,2-dioctadecanoyl-sn-glycerol 3-phosphate [periplasm] + Phosphate [cytosol]
   Genes: Y7U_RS04745

262. Phosphatidate transport via ABC system (n-C18:1, periplasm)
   ATP [cytosol] + H2O [cytosol] + 1,2-dioctadec-11-enoyl-sn-glycerol 3-phosphate [cytosol] -> ADP [cytosol] + H+ [cytosol] + 1,2-dioctadec-11-enoyl-sn-glycerol 3-phosphate [periplasm] + Phosphate [cytosol]
   Genes: Y7U_RS04745

263. Phosphatidylethanolamine transport via ABC system (n-C12:0, periplasm)
   ATP [cytosol] + H2O [cytosol] + Phosphatidylethanolamine (didodecanoyl, n-C12:0) [cytosol] -> ADP [cytosol] + H+ [cytosol] + Phosphatidylethanolamine (didodecanoyl, n-C12:0) [periplasm] + Phosphate [cytosol]
   Genes: Y7U_RS04745

264. Phosphatidylethanolamine transport via ABC system (n-C14:0, periplasm)
   ATP [cytosol] + H2O [cytosol] + Phosphatidylethanolamine (ditetradecanoyl, n-C14:0) [cytosol] -> ADP [cytosol] + H+ [cytosol] + Phosphatidylethanolamine (ditetradecanoyl, n-C14:0) [periplasm] + Phosphate [cytosol]
   Genes: Y7U_RS04745

265. Phosphatidylethanolamine transport via ABC system (n-C14:1, periplasm)
   ATP [cytosol] + H2O [cytosol] + Phosphatidylethanolamine (ditetradec-7-enoyl, n-C14:1) [cytosol] -> ADP [cytosol] + H+ [cytosol] + Phosphatidylethanolamine (ditetradec-7-enoyl, n-C14:1) [periplasm] + Phosphate [cytosol]
   Genes: Y7U_RS04745

266. Phosphatidylethanolamine transport via ABC system (n-C16:0, periplasm)
   ATP [cytosol] + H2O [cytosol] + Phosphatidylethanolamine (dihexadecanoyl, n-C16:0) [cytosol] -> ADP [cytosol] + H+ [cytosol] + Phosphatidylethanolamine (dihexadecanoyl, n-C16:0) [periplasm] + Phosphate [cytosol]
   Genes: Y7U_RS04745

267. Phosphatidylethanolamine transport via ABC system (n-C16:1, periplasm)
   ATP [cytosol] + H2O [cytosol] + Phosphatidylethanolamine (dihexadec-9enoyl, n-C16:1) [cytosol] -> ADP [cytosol] + H+ [cytosol] + Phosphatidylethanolamine (dihexadec-9enoyl, n-C16:1) [periplasm] + Phosphate [cytosol]
   Genes: Y7U_RS04745

268. 2-Acyl-sn-glycero-3-phosphoethanolamine (n-C18:1) transporter via facilitated diffusion (periplasm)
   2-Acyl-sn-glycero-3-phosphoethanolamine (n-C18:1) [periplasm] -> 2-Acyl-sn-glycero-3-phosphoethanolamine (n-C18:1) [cytosol]
   Genes: Y7U_RS14735

269. Phosphatidylethanolamine transport via ABC system (n-C18:0, periplasm)
   ATP [cytosol] + H2O [cytosol] + Phosphatidylethanolamine (dioctadecanoyl, n-C18:0) [cytosol] -> ADP [cytosol] + H+ [cytosol] + Phosphatidylethanolamine (dioctadecanoyl, n-C18:0) [periplasm] + Phosphate [cytosol]
   Genes: Y7U_RS04745

270. Phosphatidylethanolamine transport via ABC system (n-C18:1, periplasm)
   ATP [cytosol] + H2O [cytosol] + Phosphatidylethanolamine (dioctadec-11-enoyl, n-C18:1) [cytosol] -> ADP [cytosol] + H+ [cytosol] + Phosphatidylethanolamine (dioctadec-11-enoyl, n-C18:1) [periplasm] + Phosphate [cytosol]
   Genes: Y7U_RS04745

271. Phosphatidylglycerol transport via ABC system (n-C12:0, periplasm)
   ATP [cytosol] + H2O [cytosol] + Phosphatidylglycerol (didodecanoyl, n-C12:0) [cytosol] -> ADP [cytosol] + H+ [cytosol] + Phosphatidylglycerol (didodecanoyl, n-C12:0) [periplasm] + Phosphate [cytosol]
   Genes: Y7U_RS04745

272. Phosphatidylglycerol transport via ABC system (n-C14:0, periplasm)
   ATP [cytosol] + H2O [cytosol] + Phosphatidylglycerol (ditetradecanoyl, n-C14:0) [cytosol] -> ADP [cytosol] + H+ [cytosol] + Phosphatidylglycerol (ditetradecanoyl, n-C14:0) [periplasm] + Phosphate [cytosol]
   Genes: Y7U_RS04745

273. 2-Acyl-sn-glycero-3-phosphoglycerol (n-C12:0) transporter via facilitated diffusion (periplasm)
   2-Acyl-sn-glycero-3-phosphoglycerol (n-C12:0) [periplasm] -> 2-Acyl-sn-glycero-3-phosphoglycerol (n-C12:0) [cytosol]
   Genes: Y7U_RS14735

274. 2-Acyl-sn-glycero-3-phosphoglycerol (n-C14:0) transporter via facilitated diffusion (periplasm)
   2-Acyl-sn-glycero-3-phosphoglycerol (n-C14:0) [periplasm] -> 2-Acyl-sn-glycero-3-phosphoglycerol (n-C14:0) [cytosol]
   Genes: Y7U_RS14735

275. 2-Acyl-sn-glycero-3-phosphoglycerol (n-C14:1) transporter via facilitated diffusion (periplasm)
   2-Acyl-sn-glycero-3-phosphoglycerol (n-C14:1) [periplasm] -> 2-Acyl-sn-glycero-3-phosphoglycerol (n-C14:1) [cytosol]
   Genes: Y7U_RS14735

276. Phosphatidylglycerol transport via ABC system (n-C14:1, periplasm)
   ATP [cytosol] + H2O [cytosol] + Phosphatidylglycerol (ditetradec-7-enoyl, n-C14:1) [cytosol] -> ADP [cytosol] + H+ [cytosol] + Phosphatidylglycerol (ditetradec-7-enoyl, n-C14:1) [periplasm] + Phosphate [cytosol]
   Genes: Y7U_RS04745

277. Phosphatidylglycerol transport via ABC system (n-C16:0, periplasm)
   ATP [cytosol] + H2O [cytosol] + Phosphatidylglycerol (dihexadecanoyl, n-C16:0) [cytosol] -> ADP [cytosol] + H+ [cytosol] + Phosphatidylglycerol (dihexadecanoyl, n-C16:0) [periplasm] + Phosphate [cytosol]
   Genes: Y7U_RS04745

278. Phosphatidylglycerol transport via ABC system (n-C16:1, periplasm)
   ATP [cytosol] + H2O [cytosol] + Phosphatidylglycerol (dihexadec-9-enoyl, n-C16:1) [cytosol] -> ADP [cytosol] + H+ [cytosol] + Phosphatidylglycerol (dihexadec-9-enoyl, n-C16:1) [periplasm] + Phosphate [cytosol]
   Genes: Y7U_RS04745

279. Phosphatidylglycerol transport via ABC system (n-C18:0, periplasm)
   ATP [cytosol] + H2O [cytosol] + Phosphatidylglycerol (dioctadecanoyl, n-C18:0) [cytosol] -> ADP [cytosol] + H+ [cytosol] + Phosphatidylglycerol (dioctadecanoyl, n-C18:0) [periplasm] + Phosphate [cytosol]
   Genes: Y7U_RS04745

280. 2-Acyl-sn-glycero-3-phosphoglycerol (n-C16:0) transporter via facilitated diffusion (periplasm)
   2-Acyl-sn-glycero-3-phosphoglycerol (n-C16:0) [periplasm] -> 2-Acyl-sn-glycero-3-phosphoglycerol (n-C16:0) [cytosol]
   Genes: Y7U_RS14735

281. Phosphatidylglycerol transport via ABC system (n-C18:1, periplasm)
   ATP [cytosol] + H2O [cytosol] + Phosphatidylglycerol (dioctadec-11-enoyl, n-C18:1) [cytosol] -> ADP [cytosol] + H+ [cytosol] + Phosphatidylglycerol (dioctadec-11-enoyl, n-C18:1) [periplasm] + Phosphate [cytosol]
   Genes: Y7U_RS04745

282. 2-Acyl-sn-glycero-3-phosphoglycerol (n-C16:1) transporter via facilitated diffusion (periplasm)
   2-Acyl-sn-glycero-3-phosphoglycerol (n-C16:1) [periplasm] -> 2-Acyl-sn-glycero-3-phosphoglycerol (n-C16:1) [cytosol]
   Genes: Y7U_RS14735

283. 2-Acyl-sn-glycero-3-phosphoglycerol (n-C18:0) transporter via facilitated diffusion (periplasm)
   2-Acyl-sn-glycero-3-phosphoglycerol (n-C18:0) [periplasm] -> 2-Acyl-sn-glycero-3-phosphoglycerol (n-C18:0) [cytosol]
   Genes: Y7U_RS14735

284. Phosphatidylglycerophosphate transport via ABC system (n-C12:0, periplasm)
   ATP [cytosol] + H2O [cytosol] + Phosphatidylglycerophosphate (didodecanoyl, n-C12:0) [cytosol] -> ADP [cytosol] + H+ [cytosol] + Phosphatidylglycerophosphate (didodecanoyl, n-C12:0) [periplasm] + Phosphate [cytosol]
   Genes: Y7U_RS04745

285. Phosphatidylglycerophosphate transport via ABC system (n-C14:0, periplasm)
   ATP [cytosol] + H2O [cytosol] + Phosphatidylglycerophosphate (ditetradecanoyl, n-C14:0) [cytosol] -> ADP [cytosol] + H+ [cytosol] + Phosphatidylglycerophosphate (ditetradecanoyl, n-C14:0) [periplasm] + Phosphate [cytosol]
   Genes: Y7U_RS04745

286. Phosphatidylglycerophosphate transport via ABC system (n-C14:1, periplasm)
   ATP [cytosol] + H2O [cytosol] + Phosphatidylglycerophosphate (ditetradec-7-enoyl, n-C14:1) [cytosol] -> ADP [cytosol] + H+ [cytosol] + Phosphatidylglycerophosphate (ditetradec-7-enoyl, n-C14:1) [periplasm] + Phosphate [cytosol]
   Genes: Y7U_RS04745

287. Phosphatidylglycerophosphate transport via ABC system (n-C16:0, periplasm)
   ATP [cytosol] + H2O [cytosol] + Phosphatidylglycerophosphate (dihexadecanoyl, n-C16:0) [cytosol] -> ADP [cytosol] + H+ [cytosol] + Phosphatidylglycerophosphate (dihexadecanoyl, n-C16:0) [periplasm] + Phosphate [cytosol]
   Genes: Y7U_RS04745

288. 2-Acyl-sn-glycero-3-phosphoglycerol (n-C18:1) transporter via facilitated diffusion (periplasm)
   2-Acyl-sn-glycero-3-phosphoglycerol (n-C18:1) [periplasm] -> 2-Acyl-sn-glycero-3-phosphoglycerol (n-C18:1) [cytosol]
   Genes: Y7U_RS14735

289. Phosphatidylglycerophosphate transport via ABC system (n-C16:1, periplasm)
   ATP [cytosol] + H2O [cytosol] + Phosphatidylglycerophosphate (dihexadec-9-enoyl, n-C16:1) [cytosol] -> ADP [cytosol] + H+ [cytosol] + Phosphatidylglycerophosphate (dihexadec-9-enoyl, n-C16:1) [periplasm] + Phosphate [cytosol]
   Genes: Y7U_RS04745

290. L-alanyl-D-glutamate transport in via proton symport (periplasm)
   L-alanine-D-glutamate [periplasm] + H+ [periplasm] -> L-alanine-D-glutamate [cytosol] + H+ [cytosol]
   Genes: tppB or tppB or Y7U_RS21490 or Y7U_RS03680

291. L-alanyl-L-glutamate transport in via proton symport (periplasm)
   L-alanine-L-glutamate [periplasm] + H+ [periplasm] -> L-alanine-L-glutamate [cytosol] + H+ [cytosol]
   Genes: tppB or tppB or Y7U_RS21490 or Y7U_RS03680

292. L-leucine transport via ABC system (periplasm)
   ATP [cytosol] + H2O [cytosol] + L-Leucine [periplasm] -> ADP [cytosol] + H+ [cytosol] + L-Leucine [cytosol] + Phosphate [cytosol]
   Genes: (livF and livG and Y7U_RS19920 and Y7U_RS19900 and livM) or (livF and livG and Y7U_RS19920 and Y7U_RS19915 and livM)

293. 2-O-alpha-mannosyl-D-glycerate transport via PEP:Pyr PTS (periplasm)
   2(alpha-D-Mannosyl)-D-glycerate [periplasm] + Phosphoenolpyruvate [cytosol] -> 2(alpha-D-Mannosyl-6-phosphate)-D-glycerate [cytosol] + Pyruvate [cytosol]
   Genes: Y7U_RS03795 and Y7U_RS12640 and Y7U_RS12645

294. Citrate transport out via proton antiport (periplasm)
   Citrate [cytosol] + H+ [periplasm] -> Citrate [periplasm] + H+ [cytosol]

295. Citrate transport via succinate antiport (periplasm)
   Citrate [periplasm] + Succinate [cytosol] -> Citrate [cytosol] + Succinate [periplasm]
   Genes: Y7U_RS03185

296. Succinate transport via proton symport (2 H) (periplasm)
   2 H+ [periplasm] + Succinate [periplasm] -> 2 H+ [cytosol] + Succinate [cytosol]
   Genes: Y7U_RS19525

297. Succinate transport out via proton antiport (periplasm)
   H+ [periplasm] + Succinate [cytosol] -> H+ [cytosol] + Succinate [periplasm]

298. Succintate transport via proton symport (3 H) (periplasm)
   3 H+ [periplasm] + Succinate [periplasm] -> 3 H+ [cytosol] + Succinate [cytosol]
   Genes: Y7U_RS21445 or Y7U_RS21530

299. Succinate:D-tartrate antiporter (periplasm)
   Succinate [cytosol] + D-tartrate [periplasm] -> Succinate [periplasm] + D-tartrate [cytosol]
   Genes: Y7U_RS21445 Closed in the default model.

300. Tartrate/succinate antiporter (periplasm)
   Succinate [cytosol] + L-tartrate [periplasm] <-> Succinate [periplasm] + L-tartrate [cytosol]
   Genes: Y7U_RS15895

301. Succinate:fumarate antiporter (periplasm)
   Fumarate [periplasm] + Succinate [cytosol] -> Fumarate [cytosol] + Succinate [periplasm]
   Genes: Y7U_RS21445 or DcuC or Y7U_RS21530 Closed in the default model.

302. Succinate:malate antiporter (periplasm)
   L-Malate [periplasm] + Succinate [cytosol] -> L-Malate [cytosol] + Succinate [periplasm]
   Genes: Y7U_RS21530 or Y7U_RS21445 or DcuC Closed in the default model.

303. L-malate transport out via proton antiport (periplasm)
   H+ [periplasm] + L-Malate [cytosol] -> H+ [cytosol] + L-Malate [periplasm]

304. Malate transport via proton symport (2 H) (periplasm)
   2 H+ [periplasm] + L-Malate [periplasm] -> 2 H+ [cytosol] + L-Malate [cytosol]
   Genes: Y7U_RS19525

305. Malate transport via proton symport (3 H) (periplasm)
   3 H+ [periplasm] + L-Malate [periplasm] -> 3 H+ [cytosol] + L-Malate [cytosol]
   Genes: Y7U_RS21445 or Y7U_RS21530

306. Succinate:aspartate antiporter (periplasm)
   L-Aspartate [periplasm] + Succinate [cytosol] -> L-Aspartate [cytosol] + Succinate [periplasm]
   Genes: Y7U_RS21530 or Y7U_RS21445 or DcuC Closed in the default model.

307. L-arabinose transport via ABC system (periplasm), EC 3.6.3.17
   L-Arabinose [periplasm] + ATP [cytosol] + H2O [cytosol] -> ADP [cytosol] + L-Arabinose [cytosol] + H+ [cytosol] + Phosphate [cytosol]
   Genes: Y7U_RS09965 and araG and araH

308. L-arabinose transport via proton symport (periplasm)
   L-Arabinose [periplasm] + H+ [periplasm] <-> L-Arabinose [cytosol] + H+ [cytosol]
   Genes: Y7U_RS14765

309. L-arabinose transport via proton antiport (periplasm)
   L-Arabinose [cytosol] + H+ [periplasm] -> L-Arabinose [periplasm] + H+ [cytosol]
   Genes: Y7U_RS08025

310. Lysine/Cadaverine antiporter (periplasm)
   1,5-Diaminopentane [cytosol] + H+ [periplasm] + L-Lysine [periplasm] -> 1,5-Diaminopentane [periplasm] + H+ [cytosol] + L-Lysine [cytosol]
   Genes: cadB

311. L-lysine transport out via proton antiport (cytoplasm to periplasm)
   H+ [periplasm] + L-Lysine [cytosol] -> H+ [cytosol] + L-Lysine [periplasm]
   Genes: Y7U_RS15175

312. L-lysine transport via ABC system (periplasm), EC 3.6.3.21
   ATP [cytosol] + H2O [cytosol] + L-Lysine [periplasm] -> ADP [cytosol] + H+ [cytosol] + L-Lysine [cytosol] + Phosphate [cytosol]
   Genes: Y7U_RS12100 and Y7U_RS12085 and Y7U_RS12080 and Y7U_RS12090

313. L-lysine transport in via proton symport (periplasm)
   H+ [periplasm] + L-Lysine [periplasm] -> H+ [cytosol] + L-Lysine [cytosol]
   Genes: Y7U_RS11270

314. L-cysteine uptake via ABC system (periplasm), EC 3.6.3.21
   ATP [cytosol] + L-Cysteine [periplasm] + H2O [cytosol] -> ADP [cytosol] + L-Cysteine [cytosol] + H+ [cytosol] + Phosphate [cytosol]

315. L-cysteine export via facilitated transport
   L-Cysteine [cytosol] -> L-Cysteine [periplasm]
   Genes: Y7U_RS13455 or Y7U_RS08050

316. L-cysteine export via ABC system (cytoplasm to periplasm), EC 3.6.3.21
   ATP [cytosol] + L-Cysteine [cytosol] + H2O [cytosol] -> ADP [cytosol] + L-Cysteine [periplasm] + H+ [cytosol] + Phosphate [cytosol]
   Genes: Y7U_RS04605 and Y7U_RS04610

317. D-carnitine outward transport (H+ antiport)
   D-Carnitine [periplasm] + H+ [periplasm] <-> D-Carnitine [cytosol] + H+ [cytosol]
   Genes: Y7U_RS21375

318. L-carnitine/D-carnitine antiporter (periplasm)
   D-Carnitine [cytosol] + L-Carnitine [periplasm] -> D-Carnitine [periplasm] + L-Carnitine [cytosol]
   Genes: Y7U_RS00210

319. D-carnitine transport via ABC system (periplasm)
   ATP [cytosol] + D-Carnitine [periplasm] + H2O [cytosol] -> ADP [cytosol] + D-Carnitine [cytosol] + H+ [cytosol] + Phosphate [cytosol]
   Genes: Y7U_RS13920 and Y7U_RS13925 and proX

320. Formate transport via proton symport (uptake only, periplasm)
   Formate [periplasm] + H+ [periplasm] -> Formate [cytosol] + H+ [cytosol]
   Genes: Y7U_RS04695 or Y7U_RS12995

321. Formate transport via diffusion (cytoplasm to periplasm)
   Formate [cytosol] -> Formate [periplasm]
   Genes: Y7U_RS04695 or Y7U_RS12995

322. Indole transport via proton symport, reversible (periplasm)
   H+ [periplasm] + Indole [periplasm] <-> H+ [cytosol] + Indole [cytosol]
   Genes: Y7U_RS16375

323. Indole transport via proton symport, irreversible (periplasm)
   H+ [cytosol] + Indole [cytosol] -> H+ [periplasm] + Indole [periplasm]
   Genes: (Y7U_RS16915 and Y7U_RS16920) and tolC

324. Melibiose transport in via antiport (periplasm)
   H+ [periplasm] + Melibiose [cytosol] -> H+ [cytosol] + Melibiose [periplasm]
   Genes: Y7U_RS08025

325. Melibiose transport in via symport (periplasm)
   H+ [periplasm] + Melibiose [periplasm] -> H+ [cytosol] + Melibiose [cytosol]
   Genes: Y7U_RS21430

326. Glutathione export via ABC system (cytoplasm to periplasm)
   ATP [cytosol] + Reduced glutathione [cytosol] + H2O [cytosol] -> ADP [cytosol] + Reduced glutathione [periplasm] + H+ [cytosol] + Phosphate [cytosol]
   Genes: Y7U_RS04605 and Y7U_RS04610

327. Reduced glutathione via ABC system (periplasm)
   ATP [cytosol] + Reduced glutathione [periplasm] + H2O [cytosol] -> ADP [cytosol] + Reduced glutathione [cytosol] + H+ [cytosol] + Phosphate [cytosol]
   Genes: Y7U_RS04310 and Y7U_RS04315 and Y7U_RS04320 and Y7U_RS04325

328. Spermidine transport via ABC system (periplasm), EC 3.6.3.31
   ATP [cytosol] + H2O [cytosol] + Spermidine [periplasm] -> ADP [cytosol] + H+ [cytosol] + Phosphate [cytosol] + Spermidine [cytosol]
   Genes: (potA and potB and potC and potD) or (Y7U_RS07575 and Y7U_RS07580 and Y7U_RS07585 and Y7U_RS07590)

329. Spermidine transport out via proton antiport (periplasm)
   H+ [periplasm] + Spermidine [cytosol] -> H+ [cytosol] + Spermidine [periplasm]
   Genes: Y7U_RS08385 and Y7U_RS08390

330. L-threonine transport via ABC system (periplasm)
   ATP [cytosol] + H2O [cytosol] + L-Threonine [periplasm] -> ADP [cytosol] + H+ [cytosol] + Phosphate [cytosol] + L-Threonine [cytosol]
   Genes: livF and livG and Y7U_RS19920 and Y7U_RS19900 and livM

331. L-threonine reversible transport via proton symport (periplasm)
   H+ [periplasm] + L-Threonine [periplasm] <-> H+ [cytosol] + L-Threonine [cytosol]
   Genes: Y7U_RS16160

332. L-threonine efflux transport via proton antiport (periplasm)
   H+ [periplasm] + L-Threonine [cytosol] -> H+ [cytosol] + L-Threonine [periplasm]
   Genes: Y7U_RS04230 or Y7U_RS17940

333. L-threonine  via sodium symport (periplasm)
   Sodium [periplasm] + L-Threonine [periplasm] -> Sodium [cytosol] + L-Threonine [cytosol]
   Genes: Y7U_RS16030

334. Lactose transport via proton aniport (periplasm)
   H+ [periplasm] + Lactose [cytosol] -> H+ [cytosol] + Lactose [periplasm]
   Genes: Y7U_RS11340 or Y7U_RS00360 or Y7U_RS08025

335. Lactose transport via proton symport (periplasm)
   H+ [periplasm] + Lactose [periplasm] <-> H+ [cytosol] + Lactose [cytosol]
   Genes: lacY